Transmembrane protease serine 6 (gene TMPRSS6, UniProt Q8IU80, HMDBP08697, locus 22q12.3); also called Matriptase-2

Organism: Homo sapiens
EC: 3.4.21.-
Location: Cell membrane; Single-pass type II membrane protein
General function: Involved in serine-type endopeptidase activity
Specific function: Serine protease which hydrolyzes a range of proteins including type I collagen, fibronectin and fibrinogen. Can also activate urokinase-type plasminogen activator with low efficiency. May play a specialized role in matrix remodeling processes in liver. Required to sense iron deficiency. Overexpression suppresses activation of the HAMP promoter
Domains: Trypsin (PF00089), Ldl_recept_a (PF00057), SEA (PF01390)

Associated metabolites
Fe2+

Gene Ontology
Function: serine-type endopeptidase activity; endopeptidase activity; peptidase activity, acting on l-amino acid peptides; hydrolase activity; peptidase activity; catalytic activity
Process: metabolic process; macromolecule metabolic process; proteolysis; protein metabolic process

References
PMID 15489334, PMID 10591208, PMID 16959974, PMID 12975309, PMID 15461802, PMID 12149247, PMID 12784999, PMID 17981570, PMID 18408718